Pathway figure: Synthetic pathway for hydrazono acyclic nucleoside 2a–2g
Paper: Synthesis of some novel hydrazono acyclic nucleoside analogues. Mohammad N Soltani Rad, et al. Beilstein J Org Chem. 2010;6:49. PMC2887276, S1
